Pathway: AMP biosynthesis via de novo pathway
Organism: Ostreococcus lucimarinus (strain CCE9901)

Class: Purine metabolism

Sub-pathway: AMP from IMP
Step 1 of 2: Adenylosuccinate synthetase, chloroplastic, gene PURA, UniProt A4RYD2, EC 6.3.4.4
  IMP + L-aspartate + GTP = N(6)-(1,2-dicarboxyethyl)-AMP + GDP + phosphate + 2 H(+) [RHEA:15753]
  Cofactors: Mg(2+)
  Location: Plastid, chloroplast
  Function: Plays an important role in the de novo pathway and in the salvage pathway of purine nucleotide biosynthesis. Catalyzes the first committed step in the biosynthesis of AMP from IMP (By similarity).
  Evidence for the pathway: by sequence model
